Reaction: H2O + Dabcyl-KTSAVLQSGFRKM-Edans <-> SGFRKM-Edans + Dabcyl-KTSAVLQ (SABIO-RK)

SARS coronavirus: SARS coronavirus main proteinase (EC 3.4.22.69), 1a (P0C6U8). Source: Crystal structure of SARS-CoV-2 main protease provides a basis for design of improved α-ketoamide inhibitors (PMID 32198291).
  - H2O + Dabcyl-KTSAVLQSGFRKM-Edans => Dabcyl-KTSAVLQ + SGFRKM-Edans
  - H2O + Dabcyl-KTSAVLQSGFRKM-Edans => Dabcyl-KTSAVLQ + SGFRKM-Edans; inhibited by tert-Butyl (1-((S)-1-(((S)-4-(benzylamino)-3,4-dioxo-1-((S)-2-oxopyrrolidin-3-yl)-butan-2-yl)amino)-3-cyclopropyl-1-oxopropan-2-yl)-2-oxo-1,2-dihydropyridin-3-yl)carbamate
  values for wildtype Mpro (aa 3241-3546), pH 7.3: kcat/Km(Dabcyl-KTSAVLQSGFRKM-Edans) 3011 M^-1 s^-1
SARS-CoV-2: SARS coronavirus main proteinase (EC 3.4.22.69), rep (P0DTD1). Source: Crystal structure of SARS-CoV-2 main protease provides a basis for design of improved α-ketoamide inhibitors (PMID 32198291).
  - H2O + Dabcyl-KTSAVLQSGFRKM-Edans => Dabcyl-KTSAVLQ + SGFRKM-Edans
  - H2O + Dabcyl-KTSAVLQSGFRKM-Edans => SGFRKM-Edans + Dabcyl-KTSAVLQ; inhibited by (3S)-N-Benzyl-3-[[(2S)-3-cyclohexyl-2-[[(E)-3-phenylprop-2-enoyl]amino]propanoyl]amino]-2-oxo-4-[(3S)-2-oxopyrrolidin-3-yl]butanamide
  - Dabcyl-KTSAVLQSGFRKM-Edans + H2O => Dabcyl-KTSAVLQ + SGFRKM-Edans; inhibited by tert-Butyl (1-((S)-3-cyclohexyl-1-(((S)-4-(cyclopropylamino)-3,4-dioxo-1-((S)-2-oxopyrrolidin-3-yl)butan-2-yl)amino)-1-oxopropan-2-yl)-2-oxo-1,2-dihydropyridin-3-yl)carbamate
  - Dabcyl-KTSAVLQSGFRKM-Edans + H2O => SGFRKM-Edans + Dabcyl-KTSAVLQ; inhibited by tert-Butyl (1-((S)-1-(((S)-4-(benzylamino)-3,4-dioxo-1-((S)-2-oxopyrrolidin-3-yl)-butan-2-yl)amino)-3-cyclopropyl-1-oxopropan-2-yl)-2-oxo-1,2-dihydropyridin-3-yl)carbamate
  values for wildtype 3CLpro (aa 3264-3569), pH 7.3: kcat/Km(Dabcyl-KTSAVLQSGFRKM-Edans) 3426 M^-1 s^-1
Tylonycteris bat coronavirus HKU4: SARS coronavirus main proteinase (EC 3.4.22.69), 1a (P0C6T4). Source: Crystal structure of SARS-CoV-2 main protease provides a basis for design of improved α-ketoamide inhibitors (PMID 32198291).
  - Dabcyl-KTSAVLQSGFRKM-Edans + H2O => Dabcyl-KTSAVLQ + SGFRKM-Edans; inhibited by tert-Butyl (1-((S)-1-(((S)-4-(benzylamino)-3,4-dioxo-1-((S)-2-oxopyrrolidin-3-yl)-butan-2-yl)amino)-3-cyclopropyl-1-oxopropan-2-yl)-2-oxo-1,2-dihydropyridin-3-yl)carbamate